N-oleoylethanolamine
Danio rerio, Comparative Toxicogenomics Database, MeSH C033595

Effects on cell and tissue processes:
- [bisphenol A results in increased fatty acid derivative metabolic process] which results in increased abundance of N-oleoylethanolamine, in Liver (PMID 29689525)
